EC 3.4.21.83: Oligopeptidase B (BRENDA) (part 4 of 6)
Reaction: Hydrolysis of -Arg-/-, -Lys-/- bonds in oligopeptides, even when P1' residue is proline
kcat/KM in Serratia proteamaculans: 0.07 mM-1 s-1 for succinyl-L-Ala-L-Ala-L-Pro-L-Lys-4-nitroanilide (pH 8.0, 25°C) [Mikhailova 2011]; 0.4 mM-1 s-1 for succinyl-L-Ala-L-Ala-L-Pro-L-Lys-4-nitroanilide (presence of 50 mM Ca2+, pH 8.0, 25°C) [Mikhailova 2011]; 0.5 mM-1 s-1 for succinyl-L-AlaL-Ala-L-Pro-L-Arg-4-nitroanilide (pH 8.0, 25°C) [Mikhailova 2011]; 2 mM-1 s-1 for Nalpha-benzyloxycarbonyl-L-lysine thiobenzyl ester (presence of 50 mM Ca2+, pH 8.0, 25°C) [Mikhailova 2011]; 3 mM-1 s-1 for succinyl-L-AlaL-Ala-L-Pro-L-Arg-4-nitroanilide (presence of 50 mM Ca2+, pH 8.0, 25°C) [Mikhailova 2011]; 5.8 mM-1 s-1 for Nalpha-benzyloxycarbonyl-L-lysine thiobenzyl ester (pH 8.0, 25°C) [Mikhailova 2011]; 10.8 mM-1 s-1 for acetyl-L-Leu-L-Lys-L-Arg-4-nitroanilide (pH 8.0, 25°C) [Mikhailova 2011]; 30 mM-1 s-1 for acetyl-L-Leu-L-Leu-L-Arg-4-nitroanilide (presence of 50 mM Ca2+, pH 8.0, 25°C) [Mikhailova 2011]; 34 mM-1 s-1 for acetyl-L-Leu-L-Leu-L-Arg-4-nitroanilide (pH 8.0, 25°C) [Mikhailova 2011]; 120 mM-1 s-1 for acetyl-L-Leu-L-Lys-L-Arg-4-nitroanilide (presence of 50 mM Ca2+, pH 8.0, 25°C) [Mikhailova 2011]; 125 mM-1 s-1 for Nalpha-benzoyl-DL-arginine-4-nitroanilide (presence of 50 mM Ca2+, pH 8.0, 25°C) [Mikhailova 2011]; 161 mM-1 s-1 for Nalpha-benzoyl-DL-arginine-4-nitroanilide (pH 8.0, 25°C) [Mikhailova 2011]; 251 mM-1 s-1 for benzoyl-L-Pro-L-Phe-L-Arg-4-nitroanilide (presence of 50 mM Ca2+, pH 8.0, 25°C) [Mikhailova 2011]; 377 mM-1 s-1 for benzoyl-L-Pro-L-Phe-L-Arg-4-nitroanilide (pH 8.0, 25°C) [Mikhailova 2011]; 485 mM-1 s-1 for Nalpha-benzyloxycarbonyl-L-Phe-L-Arg-4-nitroanilide (pH 8.0, 25°C) [Mikhailova 2011]; 680 mM-1 s-1 for Nalpha-benzyloxycarbonyl-L-Phe-L-Arg-4-nitroanilide (presence of 50 mM Ca2+, pH 8.0, 25°C) [Mikhailova 2011]; 9.28 mM-1 s-1 for Nalpha-benzoyl-DL-argininyl-4-nitroanilide (recombinant mutant K655A, pH 8.0, 25°C) [Mikhailova 2017]; 88.56 mM-1 s-1 for Nalpha-benzoyl-DL-argininyl-4-nitroanilide (recombinant mutant K660A, pH 8.0, 25°C) [Mikhailova 2017]; 171.65 mM-1 s-1 for Nalpha-benzoyl-DL-argininyl-4-nitroanilide (recombinant wild-type enzyme, pH 8.0, 25°C) [Mikhailova 2017]; 191.3 mM-1 s-1 for benzyloxycarbonyl-L-lysyl-L-arginyl-4-nitroanilide (recombinant mutant K655A, pH 8.0, 25°C) [Mikhailova 2017]; 205.7 mM-1 s-1 for Nalpha-benzoyl-DL-argininyl-4-nitroanilide (recombinant mutant D647A, pH 8.0, 25°C) [Mikhailova 2017]; 356.8 mM-1 s-1 for benzyloxycarbonyl-L-argininyl-L-arginyl-4-nitroanilide (recombinant mutant K655A, pH 8.0, 25°C) [Mikhailova 2017]
kcat/KM in Serratia proteamaculans: 602.15 mM-1 s-1 for Nalpha-benzoyl-DL-argininyl-4-nitroanilide (recombinant mutant D649A, pH 8.0, 25°C) [Mikhailova 2017]; 1385 mM-1 s-1 for Nalpha-benzoyl-DL-argininyl-4-nitroanilide (recombinant mutant E125A, pH 8.0, 25°C) [Mikhailova 2017]; 2521 mM-1 s-1 for benzyloxycarbonyl-L-argininyl-L-arginyl-4-nitroanilide (recombinant mutant K660A, pH 8.0, 25°C) [Mikhailova 2017]; 2697.9 mM-1 s-1 for benzyloxycarbonyl-L-lysyl-L-arginyl-4-nitroanilide (recombinant wild-type enzyme, pH 8.0, 25°C) [Mikhailova 2017]; 2759.7 mM-1 s-1 for benzyloxycarbonyl-L-lysyl-L-arginyl-4-nitroanilide (recombinant mutant K660A, pH 8.0, 25°C) [Mikhailova 2017]; 3052.8 mM-1 s-1 for benzyloxycarbonyl-L-argininyl-L-arginyl-4-nitroanilide (recombinant mutant D649A, pH 8.0, 25°C) [Mikhailova 2017]; 3569.4 mM-1 s-1 for benzyloxycarbonyl-L-argininyl-L-arginyl-4-nitroanilide (recombinant mutant D647A, pH 8.0, 25°C) [Mikhailova 2017]; 4588.8 mM-1 s-1 for benzyloxycarbonyl-L-lysyl-L-arginyl-4-nitroanilide (recombinant mutant D647A, pH 8.0, 25°C) [Mikhailova 2017]; 4973.8 mM-1 s-1 for benzyloxycarbonyl-L-lysyl-L-arginyl-4-nitroanilide (recombinant mutant E125A, pH 8.0, 25°C) [Mikhailova 2017]; 5948.9 mM-1 s-1 for benzyloxycarbonyl-L-lysyl-L-arginyl-4-nitroanilide (recombinant mutant D649A, pH 8.0, 25°C) [Mikhailova 2017]; 7182.9 mM-1 s-1 for benzyloxycarbonyl-L-argininyl-L-arginyl-4-nitroanilide (recombinant wild-type enzyme, pH 8.0, 25°C) [Mikhailova 2017]; 16203.6 mM-1 s-1 for benzyloxycarbonyl-L-argininyl-L-arginyl-4-nitroanilide (recombinant mutant E125A, pH 8.0, 25°C) [Mikhailova 2017]
Specific activity in Serratia proteamaculans: 72.6 µmol/min/mg (pH 8.0, temperature not specified in the publication) [Mikhailova 2014]
Function in Serratia proteamaculans: evolution (oligopeptidase B (OpdB) is a trypsin-like serine peptidase belonging to the prolyl oligopeptidase family) [Ovchinnikova 2018]; malfunction (substitution of the corresponding charged amino acid residues for the unxadcharged ones in OpdB from Trypanosoma brucei significantly rexadduces the thermal stability of these mutants) [Ovchinnikova 2018]; evolution (oligopeptidase B is a trypsin-like serine peptidase from the family of prolylx02oligopeptidases that is named after the archetypical member of this family, prolyl oligopeptidase (SC clan, S9 family, EC 3.4.21.26). This family is characterized by the presence of an N-terminal beta-propeller domain preventing the penetration into the active center of voluminous globular proteins and of catalytic domain located in the C-terminal part of the molecule) [Mikhailova 2015]; malfunction (PSP enzyme treated by immobilized chymotrypsin (PSP-Chtr with about 66 kDa) lacks the N-terminal region of the molecule that envelops the catalytic domain of PSP and supposedly prevents hydrolysis of high molecular weight substrates. The lacking fragment corresponds to the N-terminal highest rank element of the informational structure of PSP. Treatment of enzyme PSP with immobilized trypsin leads to production of a stable truncated enzyme form (PSP-Tr with about 75 kDa) which lacks 22 C-terminal amino acid residues and completely loses enzymatic activity, presumably because of changes in the nearest environment of His652 of the catalytic triad) [Mikhailova 2015]; oligopeptidase B is characterized by localization of the catalytic triad (Ser532, Asp617, and His652 in PSP) and also of the substrate binding sites S1 (Glu576 and Asp578) and S2 (Asp460) in the C-terminal catalytic domain, and by an unusual structure of the N-terminal domain: it is a seven-bladed beta-propeller. Such structure allows oligopeptides to penetrate to the catalytic triad localized in the cavity at the interface of two domains and not to admit voluminous molecules of globular proteins to the active center [Mikhailova 2015]; evolution (oligopeptidase B is a trypsin-like peptidase belonging to the family of serine prolyl oligopeptidases with a two-domain structure of the enzyme including C-terminal peptidase catalytic domain and N-terminal seven-bladed beta-propeller domain) [Mikhailova 2017]; malfunction (the removal of negatively charged Asp647 and Asp649 leads therefore to better binding of lysine at P2 substrate position and decreased binding of arginine at the same position) [Mikhailova 2017]
Function in Serratia proteamaculans: comparative structure of the enzyme using the structures of both closed form of OpdB from Leishmania major (PDB ID 2XE4) and open form of OpdB from Trypanosoma brucei (PDB ID 4BP8) as templates, overview [Mikhailova 2017]
Post-translational modification in Serratia proteamaculans: proteolytic modification (treatment of enzyme PSP with immobilized trypsin (immobilized on modified porous glass) leads to production of a stable truncated enzyme form (PSP-Tr with about 75 kDa) which lacks 22 C-terminal amino acid residues and completely loses enzymatic activity, presumably because of changes in the nearest environment of His652 of the catalytic triad. The truncated enzyme, i.e. PSP-Chtr, prepared via cleavage with immobilized chymotrypsin (immobilized on modified porous glass) lacks the N-terminal region of the molecule that envelops the catalytic domain of PSP and supposedly prevents hydrolysis of high molecular weight substrates. The lacking fragment corresponds to the N-terminal highest rank element of the informational structure of PSP) [Mikhailova 2015]
Variants in Serratia proteamaculans: D647A (site-directed mutagenesis, without Ca2+, the thermal stability of the mutant is 2fold lower) [Ovchinnikova 2018]; D649A (site-directed mutagenesis, without Ca2+, the thermal stability of the mutant is 1.5-2fold lower) [Ovchinnikova 2018]; E125A (site-directed mutagenesis, without Ca2+, the thermal stability of the mutant is 20-25% higher than that of the wild-type enzyme) [Ovchinnikova 2018]; E75A (site-directed mutagenesis, without Ca2+, the thermal stability of the mutant is 20-25% higher than that of the wild-type enzyme) [Ovchinnikova 2018]; H652X (site-directed mutagenesis) [Ovchinnikova 2018]; K655A (site-directed mutagenesis, without Ca2+, the thermal stability of the mutant is 1.5-2fold lower) [Ovchinnikova 2018]; K660A (site-directed mutagenesis, without Ca2+, the thermal stability of the mutant is 1.5-2fold lower) [Ovchinnikova 2018]; calcixadum ions are a destabilizing factor for all PSP mutant variants. At 50 mM Ca2+, the difference in the thermal stability of all PSP variants is less marked, but the E75A mutant is the most thermally labile one, detailed overview. Substitution of the corresponding charged amino acid residues for the unxadcharged ones in OpdB from Trypanosoma brucei significantly rexadduces the thermal stability of these mutants [Ovchinnikova 2018]; D647A (site-directed mutagenesis, the mutant shows altered substrate specificity compared to the wild-type enzyme) [Mikhailova 2017]; D647F (site-directed mutagenesis, the mutant shows altered substrate specificity compared to the wild-type enzyme) [Mikhailova 2017]; D649A (site-directed mutagenesis, the mutant shows altered substrate specificity compared to the wild-type enzyme) [Mikhailova 2017]; D649F (site-directed mutagenesis, the mutant shows altered substrate specificity compared to the wild-type enzyme) [Mikhailova 2017]; E125A (site-directed mutagenesis, the mutant shows altered substrate specificity compared to the wild-type enzyme) [Mikhailova 2017]; E125R (site-directed mutagenesis, the mutant shows altered substrate specificity compared to the wild-type enzyme) [Mikhailova 2017]; E75A (site-directed mutagenesis, the mutant shows altered substrate specificity compared to the wild-type enzyme) [Mikhailova 2017]; E75A/R658A (site-directed mutagenesis, the mutant shows altered substrate specificity compared to the wild-type enzyme) [Mikhailova 2017]; E75F (site-directed mutagenesis, the mutant shows altered substrate specificity compared to the wild-type enzyme) [Mikhailova 2017]
Variants in Serratia proteamaculans: E96A (site-directed mutagenesis, the mutant shows altered substrate specificity compared to the wild-type enzyme) [Mikhailova 2017]; E96A/E125A (site-directed mutagenesis, the mutant shows altered substrate specificity compared to the wild-type enzyme) [Mikhailova 2017]; E96A/K660A (site-directed mutagenesis, the mutant shows altered substrate specificity compared to the wild-type enzyme) [Mikhailova 2017]; E96F (site-directed mutagenesis, the mutant shows altered substrate specificity compared to the wild-type enzyme) [Mikhailova 2017]; K655A (site-directed mutagenesis, the mutant shows altered substrate specificity compared to the wild-type enzyme) [Mikhailova 2017]; K655R (site-directed mutagenesis, the mutant shows altered substrate specificity compared to the wild-type enzyme) [Mikhailova 2017]; K660A (site-directed mutagenesis, the mutant shows altered substrate specificity compared to the wild-type enzyme) [Mikhailova 2017]; K660F (site-directed mutagenesis, the mutant shows altered substrate specificity compared to the wild-type enzyme) [Mikhailova 2017]; R658A (site-directed mutagenesis, the mutant shows altered substrate specificity compared to the wild-type enzyme) [Mikhailova 2017]; R658A/K660A (site-directed mutagenesis, the mutant shows altered substrate specificity compared to the wild-type enzyme) [Mikhailova 2017]; R658F (site-directed mutagenesis, the mutant shows altered substrate specificity compared to the wild-type enzyme) [Mikhailova 2017]; S656F (site-directed mutagenesis, the mutant shows altered substrate specificity compared to the wild-type enzyme) [Mikhailova 2017]; S656Ter (site-directed mutagenesis, mutation S656Ter gives the truncated protein PSP1-655) [Mikhailova 2017]
Subunits in Serratia proteamaculans: x * 78000, SDS-PAGE [Mikhailova 2011]; x * 78000, wild-type enzyme PSP, SDS-PAGE, x * 66000, recombinant truncated enzyme from PSP-Chtr, SDS-PAGE, x * 75000, native enzyme truncated by trypsin treatment, i.e. PSP-Tr, SDS-PAGE [Mikhailova 2015]; oligopeptidase B is characterized by localization of the catalytic triad (Ser532, Asp617, and His652 in PSP) and also of the substrate binding sites S1 (Glu576 and Asp578) and S2 (Asp460) in the C-terminal catalytic domain, and by an unusual structure of the N-terminal domain: it is a seven-bladed beta-propeller. Such structure allows oligopeptides to penetrate to the catalytic triad localized in the cavity at the interface of two domains and not to admit voluminous molecules of globular proteins to the active center [Mikhailova 2015]; the enzyme has a two-domain structure of the enzyme including C-terminal peptidase catalytic domain and N-terminal seven-bladed beta-propeller domain [Mikhailova 2017]
Molecular weight in Serratia proteamaculans: 78000 Da (His-tagged enzyme, SDS-PAGE) [Khairullin 2009]; 78000 Da (x * 78000, SDS-PAGE) [Mikhailova 2011]
pH optimum in Serratia proteamaculans: 8.5 [Mikhailova 2011]; 8 (assay at) [Ovchinnikova 2018, Mikhailova 2015, Mikhailova 2017]
pH range in Serratia proteamaculans: 7.5-9.5 [Mikhailova 2011]
Temperature optimum in Serratia proteamaculans: 25 °C [Mikhailova 2011, Mikhailova 2014]; 25 °C (assay at) [Ovchinnikova 2018, Mikhailova 2015, Mikhailova 2017]
Temperature range in Serratia proteamaculans: 10 °C (about 60% of maximum activity) [Mikhailova 2014]
Thermal stability in Serratia proteamaculans: 30 °C (rapid loss of activity above) [Mikhailova 2011]; 37 °C (fluorescence intensity of enzyme decreases with increasing heat treatment time and the maximum fluorescence wavelength shifts slightly towards longer wavelength, 340-345 nm and 342-346 nm. The fluorescence intensity in 50% glycerol does not change significantly following heat treatment. The maximum fluorescence wavelength also shifts slightly, 337-340 nm and 339-340 nm) [Mikhailova 2014]; 37 °C (wild-type and mutant PSP enzymes can undergo reversible thermal inactivation at 37°C, pH 8.0, with activity being restored or even increased with respect to the initial one upon subsequent cooling. The process can be repeated several times, with the same results achieved (up to 5 cycles). This effect can be explained by a shift in the equilibrium between the inactive open form of the enzyme and the active closed one upon variation of the incubation temperature, overview) [Ovchinnikova 2018]
Stability in Serratia proteamaculans: glycerol has a stabilizing influence on PSP during longx02term incubation [Mikhailova 2015]
Organic solvents in Serratia proteamaculans: dimethyl sulfoxide (assay in presence of 2% dimethyl sulfoxide) [Mikhailova 2011]; Glycerol (the fluorescence intensity in 50% glycerol does not change significantly following heat treatment. The maximum fluorescence wavelength also shifts slightly, 337-340 nm and 339-340 nm) [Mikhailova 2014]
Cloning in Serratia proteamaculans: expressed in Escherichia coli BL-21(DE3) cells [Khairullin 2009]; expression in Escherichia coli [Mikhailova 2014]; recombinant expression of wild-type and mutant enzymes in Escherichia coli strain BL21(DE3) [Ovchinnikova 2018]
Purification in Serratia proteamaculans: QSepharose column chromatography, ultrafiltration, Ni-NTA-agarose column chromatography, and immobilized basic pancreatic trypsin inhibitor-Sepharose column chromatography [Khairullin 2009]; recombinant wild-type and mutant enzymes from Escherichia coli strain Bl21(DE3) [Ovchinnikova 2018]
Names used in Serratia proteamaculans: oligopeptidase B [Khairullin 2009]; OpdB [Khairullin 2009, Mikhailova 2012, Ovchinnikova 2018, Mikhailova 2015, Mikhailova 2017]; PSP [Khairullin 2009, Ovchinnikova 2018, Mikhailova 2015]; trypsin-like protease [Khairullin 2009]; Spro_3467 [Ovchinnikova 2018, Mikhailova 2015]

Protein in Escherichia coli: HB101 gene cloned and expressed in JM83 [Kanatani 1991]; studied in [Pacaud 1975, Pacaud 1978, Kanatani 1992, Polgar 1999, Juhasz 2002, Yan 2006]; Escherichia coli JM83 harboring pPR0II-12 [Tsuru 1994]; strain ATCC 11303 [Pacaud 1976]; ptrB (P24555) [Coetzer 2008, Mohamed Mustafa 2012, Mattiuzzo 2014]
Natural substrates and products in Escherichia coli: involved in host cell invasion [Juhasz 2002]
Substrates and products in Escherichia coli: Benzoyl-Lys 2-naphthylamide + H2O -> Benzoyl-Lys + 2-naphthylamine [Kanatani 1991, Tsuru 1994]; Insulin B-chain + H2O -> ? (cleavage at the carboxyl sides of Arg and Lys residues) [Kanatani 1991]; N-Benzyloxycarbonyl-Gly 4-nitrophenyl ester + H2O -> N-Benzyloxycarbonyl-Gly + 4-nitrophenol (weak) [Kanatani 1991]; Nalpha-benzoyl-L-Arg 2-naphthylamide + H2O -> Nalpha-benzoyl-L-Arg + 2-naphthylamine [Kanatani 1991, Polgar 1999, Juhasz 2002]; azocasein + H2O -> ? [Pacaud 1975, Pacaud 1976]; Denatured casein + H2O -> ? (weak) [Pacaud 1975]; L-Phe-L-Arg 2-naphthylamide + H2O -> ? [Pacaud 1975]; N-Benzoyl-DL-Arg 4-nitroanilide + H2O -> N-Benzoyl-DL-Arg + 4-nitroaniline [Pacaud 1975, Pacaud 1978]; N-Benzoyl-L-Arg ethyl ester + H2O -> N-Benzoyl-L-Arg + ethanol [Pacaud 1975, Pacaud 1978]; N-carbobenzoxy-L-Lys 4-nitrophenyl ester + H2O -> N-carbobenzoxy-L-Lys + 4-nitrophenol [Pacaud 1975, Pacaud 1978]; Tosyl-Lys methyl ester + H2O -> Tosyl-Lys + benzyl alcohol [Pacaud 1975, Pacaud 1978]; Acetyl-Tyr 4-nitroanilide + H2O -> Acetyl-Tyr + 4-nitroaniline [Pacaud 1978]; benzoyl-Arg-NH2 + H2O -> ? [Pacaud 1978, Polgar 1999, Juhasz 2002]; Insulin B-chain + H2O -> ? (cleaves the carboxymethylated B-chain of insulin at the Arg22-Gly23 bond, but after prolonged periods of incubation it is also able to cleave the Tyr16-Leu17 bond) [Pacaud 1978]; not: luteinizing hormone releasing factor [Pacaud 1978]; N-benzyloxycarbonyl-Lys benzyl ester + H2O -> N-benzyloxycarbonyl-Lys + benzyl alcohol [Pacaud 1978]; Tosyl-Arg methyl ester + H2O -> Tosyl-Arg + methanol [Pacaud 1978]; benzoyl-Arg-4-nitroanilide + H2O -> ? [Polgar 1999]; benzoyl-Arg-Et + H2O -> ? [Polgar 1999, Juhasz 2002]; benzoyl-arginine ethyl ester + H2O -> ? [Polgar 1999]; benzoyl-citrulline-Et + H2O -> ? [Polgar 1999, Juhasz 2002]; hydrolyzes peptides with dibasic sites much faster than monobasic substrates, hydrolyzes the peptide bond at lysine and arginine residues [Polgar 1999]; 2-aminobenzoyl-Thr-Arg Cit-Phe(NO2)-Ser-Leu-NH2 + H2O -> ? [Juhasz 2002]; 2-aminobenzoyl-Thr-Arg-Arg Phe(NO2)-Ser-Leu-NH2 + H2O -> ? [Juhasz 2002]; 2-aminobenzoyl-Thr-Cit-Arg Phe(NO2)-Ser-Leu-NH2 + H2O -> ? [Juhasz 2002]; 2-aminobenzoyl-Thr-Cit-Cit-Phe(NO2)-Ser-Leu-NH2 + H2O -> ? [Juhasz 2002]; benzyloxycarbonyl-Arg-Arg-7-(4-methylcoumaryl)amide + H2O -> ? [Juhasz 2002]; specific for substrates with a pair of basic residues at positions P1 and P2 [Juhasz 2002]; carbobenzoxy-Arg-Arg-7-amido-4-methylcoumarin + H2O -> ? [Yan 2006]
Substrates and products in Escherichia coli: Nalpha-benzoyl-Arg-7-amido-4-methylcoumarin + H2O -> ? (68% of the activity with carbobenzoxy-Arg-Arg-4-methylcoumaryl-7-amide) [Yan 2006]; tert-butyloxycarbonyl-Glu-Lys-Lys-7-amido-4-methylcoumarin + H2O -> ? (specific substrate for Escherichia coli oligopeptidase B, 20% of the activity with carbobenzoxy-Arg-Arg-4-methylcoumaryl-7-amide) [Yan 2006]; cleaves oxidised insulin B chain [Coetzer 2008]; OpdB does not hydrolyse protein substrates with the exception of nominal digestion of the endogenous Escherichia coli enzymes aspartokinase L-homoserine dehydrogenase and aspartokinase III [Coetzer 2008]; benzoyl-Arg-7-amido-4-methylcoumarin + H2O -> benzoyl-Arg + 7-amino-4-methylcoumarin [Mohamed Mustafa 2012]; benzyloxycarbonyl-Arg-Arg-7-amido-4-methylcoumarin + H2O -> benzyloxycarbonyl-Arg-Arg + 7-amino-4-methylcoumarin [Mohamed Mustafa 2012]; benzyloxycarbonyl-Leu-Arg-7-amido-4-methylcoumarin + H2O -> benzyloxycarbonyl-Leu-Arg + 7-amino-4-methylcoumarin [Mohamed Mustafa 2012]; t-butyloxycarbonyl-Ala-Gly-Pro-Arg-7-amido-4-methylcoumarin + H2O -> t-butyloxycarbonyl-Ala-Gly-Pro-Arg + 7-amino-4-methylcoumarin [Mohamed Mustafa 2012]; t-butyloxycarbonyl-Arg-Val-Arg-Arg-7-amido-4-methylcoumarin + H2O -> t-butyloxycarbonyl-Arg-Val-Arg + 7-amino-4-methylcoumarin [Mohamed Mustafa 2012]; t-butyloxycarbonyl-Gln-Ala-Arg-7-amido-4-methylcoumarin + H2O -> t-butyloxycarbonyl-Gln-Ala-Arg + 7-amino-4-methylcoumarin [Mohamed Mustafa 2012]; t-butyloxycarbonyl-Gln-Arg-Arg-7-amido-4-methylcoumarin + H2O -> t-butyloxycarbonyl-Gln-Arg-Arg + 7-amino-4-methylcoumarin [Mohamed Mustafa 2012]; t-butyloxycarbonyl-Gln-Gly-Arg-7-amido-4-methylcoumarin + H2O -> t-butyloxycarbonyl-Gln-Gly-Arg + 7-amino-4-methylcoumarin [Mohamed Mustafa 2012]; t-butyloxycarbonyl-Glu-Lys-Lys-7-amido-4-methylcoumarin + H2O -> t-butyloxycarbonyl-Glu-Lys-Arg + 7-amino-4-methylcoumarin [Mohamed Mustafa 2012]; t-butyloxycarbonyl-Gly-Arg-Arg-7-amido-4-methylcoumarin + H2O -> t-butyloxycarbonyl-Gly-Arg-Arg + 7-amino-4-methylcoumarin [Mohamed Mustafa 2012]; t-butyloxycarbonyl-Gly-Lys-Arg-7-amido-4-methylcoumarin + H2O -> t-butyloxycarbonyl-Gly-Lys-Arg + 7-amino-4-methylcoumarin [Mohamed Mustafa 2012]; t-butyloxycarbonyl-Val-Leu-Lys-7-amido-4-methylcoumarin + H2O -> t-butyloxycarbonyl-Val-Leu-Arg + 7-amino-4-methylcoumarin [Mohamed Mustafa 2012]; benzyloxycarbonyl-Arg-Arg-4-methylcoumaryl 7-amide + H2O -> benzyloxycarbonyl-Arg-Arg + 7-amino-4-methylcoumarin [Mattiuzzo 2014]; oligopeptidase B can efficiently hydrolyze in vitro cationic antimicrobial peptides up to 30 residues in length, even though they contained several prolines, shortening them to inactive fragments. Two consecutive basic residues are a preferred cleavage site for the peptidase. In the case of a single basic residue, there is no cleavage if proline residues are present in the P1 and P2 positions [Mattiuzzo 2014]
Substrates and products in Escherichia coli: RRRPRPPRLPRPRPR + 2 H2O -> L-Arg-L-Arg + RPRPPR + LPRPRPR (proline-rich peptide Bac(1-16)) [Mattiuzzo 2014]; RRRPRPPYLPRPRPPPFF + H2O -> L-Arg-L-Arg + RPRPPYLPRPRPPPFF (proline-rich peptide PR-39(1-18)) [Mattiuzzo 2014]
Metals and ions in Escherichia coli: Ca2+ (stimulates amidase and proteolytic activities, maximal activation of 25% at concentrations above 25 mM) [Pacaud 1975]; Ca2+ (activation at 5-10 mM CaCl2) [Juhasz 2002]
Inhibitors (-) in Escherichia coli: antipain [Kanatani 1991, Tsuru 1994]; DFP [Kanatani 1991, Tsuru 1994, Pacaud 1978]; leupeptin (weak) [Kanatani 1991]; tosyl-Leu chloromethyl ketone [Kanatani 1991, Tsuru 1994, Pacaud 1978]; Aromatic amidines [Pacaud 1975]; benzamidine [Pacaud 1975, Juhasz 2002]; Co2+ [Pacaud 1975]; Fe2+ [Pacaud 1975]; Hg2+ [Pacaud 1975]; L-arginine [Pacaud 1975]; 1,10-phenanthroline; EDTA; not: chelating agents; PMSF; several natural trypsin inhibitors; sulfhydryl agents [Pacaud 1975]; p-aminobenzamidine [Pacaud 1975]; Zn2+ [Pacaud 1975]; several natural trypsin inhibitors [Tsuru 1994]; benzoyl-Arg-4-nitroanilide (enzyme is inhibited by high concentrations of substrate) [Polgar 1999]; acetyl-Thr-Arg-Arg [Juhasz 2002]; trans-4-guanidinomethylcyclohexanecarboxylic acid 4-tert-butylphenyl ester (IC50: about 0.01 mM. Oligopeptidase B is much more sensitive than oligopeptidase B) [Yan 2006]; no inhibition by N-ethylmaleimide and iodoacetic acid. This is consistent with the absence of a cysteine residue at position 256 which is replaced by His [Coetzer 2008]; protamines (protamines, basic 30-32 residue peptides that are rich in Arg residues, are potent inhibitors of OpdB) [Coetzer 2008]
Ki in Escherichia coli: 0.05 mM for benzoyl-Arg-4-nitroanilide (pH 8.10, 25°C) [Polgar 1999]
IC50 in Escherichia coli: 0.01 mM for trans-4-guanidinomethylcyclohexanecarboxylic acid 4-tert-butylphenyl ester (IC50: about 0.01 mM. Oligopeptidase B is much more sensitive than oligopeptidase B) [Yan 2006]
KM in Escherichia coli: 0.25 mM for benzoyl-Arg 2-naphthylamide [Kanatani 1991, Tsuru 1994]; 0.92 mM for Benzoyl-Lys 2-naphthylamide [Kanatani 1991, Tsuru 1994]; 0.47 mM for tosyl-Lys-methyl ester (N-benzoyl-L-Arg ethyl ester) [Pacaud 1975]; 0.48 mM for benzoyl-Arg ethyl ester [Tsuru 1994]; 0.5 mM for benzoyl-Arg 4-nitroanilide [Tsuru 1994]; 0.23 mM for tosyl-Arg methyl ester [Pacaud 1978]; 0.31 mM for N-Benzyloxycarbonyl-Lys benzyl ester [Pacaud 1978]; 0.33 mM for N-Benzyloxycarbonyl-Lys benzyl ester [Pacaud 1978]; 0.47 mM for tosyl-Lys-methyl ester [Pacaud 1978]; 0.5 mM for benzoyl-Arg 4-nitroanilide (benzoyl-Arg ethyl ester) [Pacaud 1978]; 0.6 mM for N-benzoyl-Arg amide [Pacaud 1978]; 80 mM for acetyl-tyrosine 4-nitroanilide [Pacaud 1978]; 0.097 mM for benzoyl-Arg-beta-naphthylamide (pH 8.00, 25°C) [Polgar 1999]; 0.195 mM for benzoyl-Arg-4-nitroanilide (pH 7.10, 25°C) [Polgar 1999]; 0.296 mM for benzoyl-Arg-4-nitroanilide (pH 8.03, 25°C) [Polgar 1999]; 0.301 mM for benzoyl-Arg-4-nitroanilide (pH 8.00, 25°C) [Polgar 1999]; 1.24 mM for benzoyl-Arg-4-nitroanilide (pH 8.10, 25°C) [Polgar 1999]; 0.0048 mM for 2-aminobenzoyl-Thr-Arg-Arg Phe(NO2)-Ser-Leu-NH2 (pH 8.0, 25°C, 3 mM) [Juhasz 2002]; 0.014 mM for 2-aminobenzoyl-Thr-Arg-Arg Phe(NO2)-Ser-Leu-NH2 (pH 8.0, 15°C, 1 M) [Juhasz 2002]; 0.024 mM for 2-aminobenzoyl-Thr-Arg-Arg Phe(NO2)-Ser-Leu-NH2 (pH 8.0, 25°C) [Juhasz 2002]; 0.0298 mM for 2-aminobenzoyl-Thr-Arg Cit-Phe(NO2)-Ser-Leu-NH2 (pH 8.0, 25°C) [Juhasz 2002]; 0.0379 mM for 2-aminobenzoyl-Thr-Arg-Arg Phe(NO2)-Ser-Leu-NH2 (pH 8.0, 35°C) [Juhasz 2002]; 0.08 mM for 2-aminobenzoyl-Thr-Cit-Arg Phe(NO2)-Ser-Leu-NH2 (pH 8.0, 25°C, 1 M) [Juhasz 2002]; 0.083 mM for 2-aminobenzoyl-Thr-Arg-Arg Phe(NO2)-Ser-Leu-NH2 (pH 8.0, 25°C) [Juhasz 2002]
kcat in Escherichia coli: 0.024 s-1 for benzoyl-Arg 2-naphthylamide [Kanatani 1991]; 4.4 s-1 for Benzoyl-Lys 2-naphthylamide [Kanatani 1991]; 1.5 s-1 for Acetyl-Tyr 4-nitroanilide [Pacaud 1978]; 3.5 s-1 for N-benzoyl-arginine amide [Pacaud 1978]; 43 s-1 for N-benzyloxycarbonyl-Lys 4-nitrophenyl ester [Pacaud 1978]; 55 s-1 for Tosyl-Lys methyl ester [Pacaud 1978]; 55 s-1 for N-Benzyloxycarbonyl-Lys benzyl ester [Pacaud 1978]; 57 s-1 for N-benzoyl-arginine amide [Pacaud 1978]; 60 s-1 for tosyl-Arg methyl ester [Pacaud 1978]; 197 s-1 for N-benzoyl-Arg ethyl ester [Pacaud 1978]; 4848 s-1 for benzoyl-Arg-beta-naphthylamide (pH 8.00, 25°C) [Polgar 1999]; 4850 s-1 for benzoyl-Arg-beta-naphthylamide (pH 8.00, 25°C) [Polgar 1999]; 5496 s-1 for benzoyl-Arg-4-nitroanilide (pH 7.10, 25°C) [Polgar 1999]; 5500 s-1 for benzoyl-Arg-4-nitroanilide (pH 7.10, 25°C) [Polgar 1999]; 6850 s-1 for benzoyl-Arg-4-nitroanilide (pH 8.00, 25°C) [Polgar 1999]; 6852 s-1 for benzoyl-Arg-4-nitroanilide (pH 8.00, 25°C) [Polgar 1999]; 11290 s-1 for benzoyl-Arg-4-nitroanilide (pH 8.03, 25°C) [Polgar 1999]; 11300 s-1 for benzoyl-Arg-4-nitroanilide (pH 8.03, 25°C) [Polgar 1999]; 294 s-1 for 2-aminobenzoyl-Thr-Arg Cit-Phe(NO2)-Ser-Leu-NH2 (pH 8.0, 25°C) [Juhasz 2002]; 516 s-1 for 2-aminobenzoyl-Thr-Arg-Arg Phe(NO2)-Ser-Leu-NH2 (pH 8.0, 15°C, 1 M) [Juhasz 2002]; 1218 s-1 for 2-aminobenzoyl-Thr-Cit-Arg Phe(NO2)-Ser-Leu-NH2 (pH 8.0, 25°C) [Juhasz 2002]; 1220 s-1 for 2-aminobenzoyl-Thr-Cit-Arg Phe(NO2)-Ser-Leu-NH2 (pH 8.0, 25°C) [Juhasz 2002]; 1260 s-1 for 2-aminobenzoyl-Thr-Arg-Arg Phe(NO2)-Ser-Leu-NH2 (pH 8.0, 25°C, 3 mM) [Juhasz 2002]; 1390 s-1 for 2-aminobenzoyl-Thr-Arg-Arg Phe(NO2)-Ser-Leu-NH2 (pH 8.0, 25°C) [Juhasz 2002]; 1392 s-1 for 2-aminobenzoyl-Thr-Arg-Arg Phe(NO2)-Ser-Leu-NH2 (pH 8.0, 25°C) [Juhasz 2002]; 1416 s-1 for 2-aminobenzoyl-Thr-Arg-Arg Phe(NO2)-Ser-Leu-NH2 (pH 8.0, 35°C) [Juhasz 2002]; 1420 s-1 for 2-aminobenzoyl-Thr-Arg-Arg Phe(NO2)-Ser-Leu-NH2 (pH 8.0, 35°C) [Juhasz 2002]
Specific activity in Escherichia coli: the specific activity of OpdB in Escherichia coli increases under conditions where the carbon levels are limiting [Coetzer 2008]; 90 µmol/min/mg (substrate t-butyloxycarbonyl-Glu-Lys-Lys-7-amido-4-methylcoumarin, pH 8.0, 30°C) [Mohamed Mustafa 2012]; 105 µmol/min/mg (substrate benzoyl-Arg-7-amido-4-methylcoumarin, pH 8.0, 30°C) [Mohamed Mustafa 2012]; 124 µmol/min/mg (substrate t-butyloxycarbonyl-Gly-Arg-Arg-7-amido-4-methylcoumarin, pH 8.0, 30°C) [Mohamed Mustafa 2012]; 126 µmol/min/mg (substrate t-butyloxycarbonyl-Gln-Ala-Arg-7-amido-4-methylcoumarin, pH 8.0, 30°C) [Mohamed Mustafa 2012]; 170 µmol/min/mg (substrate t-butyloxycarbonyl-Arg-Val-Arg-Arg-7-amido-4-methylcoumarin, pH 8.0, 30°C) [Mohamed Mustafa 2012]; 220 µmol/min/mg (substrate t-butyloxycarbonyl-Gln-Arg-Arg-7-amido-4-methylcoumarin, pH 8.0, 30°C) [Mohamed Mustafa 2012]; 243 µmol/min/mg (substrate t-butyloxycarbonyl-Val-Leu-Lys-7-amido-4-methylcoumarin, pH 8.0, 30°C) [Mohamed Mustafa 2012]; 328 µmol/min/mg (substrate benzoyloxycarbonyl-Arg-Arg-7-amido-4-methylcoumarin, pH 8.0, 30°C) [Mohamed Mustafa 2012]; 370 µmol/min/mg (substrate t-butyloxycarbonyl-Gly-Lys-Arg-7-amido-4-methylcoumarin, pH 8.0, 30°C) [Mohamed Mustafa 2012]; 382 µmol/min/mg (substrate t-butyloxycarbonyl-Ala-Gly-Pro-Arg-7-amido-4-methylcoumarin, pH 8.0, 30°C) [Mohamed Mustafa 2012]; 408 µmol/min/mg (substrate t-butyloxycarbonyl-Gln-Gly-Arg-7-amido-4-methylcoumarin, pH 8.0, 30°C) [Mohamed Mustafa 2012]; 570 µmol/min/mg (substrate benzyloxycarbonyl-Leu-Arg-7-amido-4-methylcoumarin, pH 8.0, 30°C) [Mohamed Mustafa 2012]
Function in Escherichia coli: physiological function (overexpression of peptidase makes the bacterial cells specifically less susceptible to several proline-rich antimicrobial peptides known to penetrate into the bacterial cytosol, and its level of activity directly correlates with the degree of resistance) [Mattiuzzo 2014]
Localisation in Escherichia coli: cytoplasm [Pacaud 1975, Pacaud 1978]; cytosol [Coetzer 2008]
Source tissue in Escherichia coli: cell culture [Kanatani 1991]; cell culture (harvested at late log-phase) [Pacaud 1976]
Variants in Escherichia coli: Y452F (site-specific mutagenesis) [Juhasz 2002]; mutation of Tyr452 confirmed that this residue is involved in the catalytic mechanism by stabilising the intermediate consisting of an oxoanion. Furthermore, it is shown that this oxanion binding site prevents non-productive substrate binding [Coetzer 2008]
Subunits in Escherichia coli: monomer (1 * 80000, SDS-PAGE without mercaptoethanol) [Kanatani 1991]; monomer (1 * 58000, SDS-PAGE) [Pacaud 1975]; x * 60000, SDS-PAGE [Pacaud 1976]
Molecular weight in Escherichia coli: Ser532 is the reactive serine residue [Kanatani 1991]; 80000 Da (1 * 80000, SDS-PAGE without mercaptoethanol) [Kanatani 1991]; 81000 Da (E. coli, gel filtration) [Kanatani 1991]; 81860 Da (E. coli, calculation from nucleotide sequence) [Kanatani 1991]; 58000 Da (E. coli, sucrose density gradient centrifugation, gel filtration) [Pacaud 1975]; 60000 Da (x * 60000, SDS-PAGE) [Pacaud 1976]; 81860 Da (amino acid sequence) [Polgar 1999, Juhasz 2002]
pH optimum in Escherichia coli: pI: 5.2 [Kanatani 1991, Tsuru 1994]; 8 [Kanatani 1991, Tsuru 1994, Polgar 1999, Juhasz 2002]; 7.5-9 (N-benzoyl-DL-arginine 4-nitroanilide) [Pacaud 1975]; 7.6-8.9 (azocasein) [Pacaud 1975]
pH range in Escherichia coli: 6.5-9.5 [Polgar 1999, Juhasz 2002]
Temperature optimum in Escherichia coli: 37 °C (assay at) [Kanatani 1991, Pacaud 1976]; 25 °C (optimum temperature for the reactions of amide substrates slightly below) [Polgar 1999]; 39 °C (benzoyl-arginine ethyl ester) [Polgar 1999]; 25 °C (the abnormally low temperature optimum may be caused by the disruption of the hydrogen bond formed between the enzyme and the NH group of the scissile peptide bond) [Juhasz 2002]; 20 °C [Mohamed Mustafa 2012]
pH stability in Escherichia coli: 5.5-9.5 (stable) [Kanatani 1991, Tsuru 1994]; 6 (quick inactivation below) [Pacaud 1978]
Thermal stability in Escherichia coli: 45 °C (30 min, pH 8.0, 50% loss of activity) [Kanatani 1991, Tsuru 1994]; 40 °C (3 h, stable) [Pacaud 1975]; 45 °C (15 min, stable below) [Yan 2006]; 50 °C (15 min, complete inactivation) [Yan 2006]
Stability in Escherichia coli: Ca2+ decreases stability [Pacaud 1975]; Repeated freezing and thawing does not affect esterase activity [Pacaud 1975]
Storage in Escherichia coli: -80°C, 5 weeks, without or with 25 and 50 mM CaCl2, the remaining activities are 88%, 50% and 32% respectively [Pacaud 1975]; -80°C, maximal stability in dilute solutions at protein concentrations no less than 0.3 mg/ml, pH 7.8 [Pacaud 1975]; -80°C, enzyme form A loses its activity after 3 months of storage, enzyme form B remains stable for more than one year [Pacaud 1976]
Cloning in Escherichia coli: Escherichia coli HB101 gene cloned and expressed in Escherichia coli JM83 [Kanatani 1991]; location of the protease II gene on the physical map of the Escherichia coli chromosome [Kanatani 1992]; overexpressed in Escherichia coli [Polgar 1999]; overexpressed in Escherichia coli JM83 [Juhasz 2002]; fusion expression of oligopeptidase B with an N-terminal histidine tag using pET28a as the expression vector. Although most of the recombinant OpdB is produced as inclusion bodies, the solubility of the recombinant protease increases significantly when expression temperature shifts from 37°C to 30°C [Yan 2006]; expression in Escherichia coli [Mohamed Mustafa 2012]

References:
[Kanatani 1991] Kanatani, A.; Masuda, T.; Shimoda, T.; Misoka, F.; Lin, X.S.; Yoshimoto, T.; Tsuru, D. Protease II from Escherichia coli: sequencing and expression of the enzyme gene and characterization of the expressed enzyme (1991), J. Biochem., 110, 315-320.
[Pacaud 1975] Pacaud, M.; Richaud, C. Protease II from Escherichia coli. Purification and characterization (1975), J. Biol. Chem., 250, 7771-7779.
[Tsuru 1994] Tsuru, D.; Yoshimoto, T. Oligopeptidase B: protease II from Escherichia coli (1994), Methods Enzymol., 244, 201-215.
[Pacaud 1978] Pacaud, M. Protease II from Escherichia coli. Substrate specificity and kinetic properties (1978), Eur. J. Biochem., 82, 439-451.
[Pacaud 1976] Pacaud, M. Purification of protease II from Escherichia coli by affinity chromatography and separation of two enzyme species from cells harvested at late log phase (1976), Eur. J. Biochem., 64, 199-204.
[Kanatani 1992] Kanatani, A.; Yoshimoto, T.; Nagai, H.; Ito, K.; Tsuru, D. Location of the protease II gene (ptrB) on the physical map of the Escherichia coli chromosome (1992), J. Bacteriol., 174, 7881.
[Polgar 1999] Polgar, L. Oligopeptidase B: a new type of serine peptidase with a unique substrate-dependent temperature sensitivity (1999), Biochemistry, 38, 15548-15555.
[Juhasz 2002] Juhasz, T.; Szeltner, Z.; Renner, V.; Polgar, L. Role of the oxyanion binding site and subsites S1 and S2 in the catalysis of oligopeptidase B, a novel target for antimicrobial chemotherapy (2002), Biochemistry, 41, 4096-4106.
[Yan 2006] Yan, J.B.; Wang, G.Q.; Du, P.; Zhu, D.X.; Wang, M.W.; Jiang, X.Y. High-level expression and purification of Escherichia coli oligopeptidase B (2006), Protein Expr. Purif., 47, 645-650.
[Coetzer 2008] Coetzer, T.H.; Goldring, J.P.; Huson, L.E. Oligopeptidase B: a processing peptidase involved in pathogenesis (2008), Biochimie, 90, 336-344.
[Khairullin 2009] Khairullin, R.F.; Mikhailova, A.G.; Sebyakina, T.Y.; Lubenets, N.L.; Ziganshin, R.H.; Demidyuk, I.V.; Gromova, T.Y.; Kostrov, S.V.; Rumsh, L.D. Oligopeptidase B from Serratia proteamaculans. I. Determination of primary structure, isolation, and purification of wild-type and recombinant enzyme variants (2009), Biochemistry (Moscow), 74, 1164-1172.
[Mikhailova 2011] Mikhailova, A.G.; Khairullin, R.F.; Demidyuk, I.V.; Gromova, T.Y.; Kostrov, S.V.; Rumsh, L.D. Oligopeptidase B from Serratia proteamaculans. II. Enzymatic characteristics: substrate analysis, influence of calcium ions, pH and temperature dependences (2011), Biochemistry (Moscow), 76, 480-490.
[Mikhailova 2012] Mikhailova, A.G.; Khairullin, R.F.; Kolomijtseva, G.Y.; Rumsh, L.D. Oligopeptidase B from Serratia proteamaculans. III. Inhibition analysis. Specific interactions with metalloproteinase inhibitors (2012), Biochemistry (Moscow), 77, 300-306.
[Mohamed Mustafa 2012] Mohamed Mustafa, M.S.; Nakajima, Y.; Oyama, H.; Iwata, N.; Ito, K. Assessment of substrate inhibition of bacterial oligopeptidase B (2012), Biol. Pharm. Bull., 35, 2010-2016.
[Mattiuzzo 2014] Mattiuzzo, M.; De Gobba, C.; Runti, G.; Mardirossian, M.; Bandiera, A.; Gennaro, R.; Scocchi, M. Proteolytic activity of Escherichia coli oligopeptidase B against proline-rich antimicrobial peptides (2014), J. Microbiol. Biotechnol., 24, 160-167.
[Mikhailova 2014] Mikhailova, A.G.; Khairullin, R.F.; Demidyuk, I.V.; Kostrov, S.V.; Grinberg, N.V.; Burova, T.V.; Grinberg, V.Y.; Rumsh, L.D. Cloning, sequencing, expression, and characterization of thermostability of oligopeptidase B from Serratia proteamaculans, a novel psychrophilic protease (2014), Protein Expr. Purif., 93, 63-76.
[Ovchinnikova 2018] Ovchinnikova, M.V.; Mikhailova, A.G.; Karlinsky, D.M.; Gorlenko, V.A.; Rumsh, L.D. Reversible cyclic thermal inactivation of oligopeptidase B from Serratia proteamaculans (2018), Acta Naturae, 10, 65-70 .
[Mikhailova 2015] Mikhailova, A.G.; Nekrasov, A.N.; Zinchenko, A.A.; Rakitina, T.V.; Korzhenevsky, D.A.; Lipkin, A.V.; Razguljaeva, O.A.; Ovchinnikova, M.V.; Gorlenko, V.A.; Rumsh, L.D. Truncated variants of Serratia proteamaculans oligopeptidase B having different activities (2015), Biochemistry (Moscow), 80, 1331-1343 .
[Mikhailova 2017] Mikhailova, A.G.; Rakitina, T.V.; Timofeev, V.I.; Karlinsky, D.M.; Korzhenevskiy, D.A.; Agapova, Y.K.; Vlaskina, A.V.; Ovchinnikova, M.V.; Gorlenko, V.A.; Rumsh, L.D. Activity modulation of the oligopeptidase B from Serratia proteamaculans by site-directed mutagenesis of amino acid residues surrounding catalytic triad histidine (2017), Biochimie, 139, 125-136 .